Relations of Homo sapiens RBMS3 in Comparative Toxicogenomics Database, through Pathway Commons
This database curates links between chemicals and genes. Its gene-to-gene pairs are inferred by rule, often only because both genes are linked to the same chemical, so the cited papers may not show a direct effect.

RBMS3 has its expression controlled by NOG [PMID 27188386].
RBMS3 has its state changed by CXCL8 [PMID 25435355, 28238931]; HSPA1A [PMID 25435355, 31730894].
RBMS3 is affected by 17beta-estradiol [PMID 20660070, 22574217]; 2-methylcholine [PMID 21179406]; 3',5'-cyclic UMP; 4,4'-sulfonyldiphenol [PMID 31601247]; 8-Br-cAMP [PMID 22079614]; Aflatoxin B2 alpha [PMID 30157460]; CGP 52608 [PMID 28238834]; N(alpha)-methyl-L-tryptophan [PMID 31054353]; aflatoxin B1 [PMID 30157460]; all-trans-retinoic acid [PMID 21934132, 23724009]; aristolochic acid A [PMID 33212167]; benzo[a]pyrene [PMID 25435355, 27901495, 30157460]; benzo[a]pyrene diol epoxide I [PMID 19150397]; bisphenol A [PMID 22576693, 25181051, 31601247]; butanal [PMID 26079696]; cisplatin [PMID 27392435]; cyclosporin A [PMID 20106945]; dorsomorphin [PMID 27188386]; doxorubicin [PMID 29803840]; fulvestrant [PMID 31601247]; geldanamycin [PMID 26705709]; mercury dibromide [PMID 26272509, 27188386]; nickel atom [PMID 25583101]; nickel sulfate [PMID 22714537]; panobinostat [PMID 27188386].
RBMS3 is affected by paracetamol [PMID 29067470, 33387578]; phenylmercury acetate [PMID 26272509, 27188386]; potassium chromate [PMID 22714537]; progesterone [PMID 20660070]; sodium arsenite [PMID 22714537, 34032870]; sulforaphane [PMID 31838189]; sunitinib [PMID 31533062]; trichostatin A [PMID 24935251, 26272509, 27188386]; triclosan [PMID 30510588]; valproic acid [PMID 23179753, 24383497, 24935251, 25979313, 26272509, 27188386 and 2 more]; vorinostat [PMID 26272509, 27188386].
RBMS3 is in a complex with RORA.